Automatic matches of the figure's words to Homo sapiens gene names (unchecked): MMP25, AKT1, TNFRSF6B, FAS, AKT2, MMP15, MMP13, MMP14, MMP1, MMP21, MMP20, MMP11, MMP12, MMP2, MMP9, PIK3R6, AKT3, MMP24, MMP23B, PIK3CG, MMP3, PIK3CB, PIK3CD, PIK3R4, MMP16, MMP10, MMP28, MMP17, MMP8, PIK3R3, PIK3R5, MMP19, MMP7, PIK3CA, MMP27

Caption: Schematic representation of the roles of DcR3 in MFH tumor progression. Decreased FasL-induced apoptotic activity by the decoy function of DcR3 contributes to tumor growth. The non-decoy function of DcR3 promotes cell migration and invasion by MMP-2 expression through the activation of the PI3K/Akt signaling pathway, resulting in accelerated tumor metastasis in MFH cells.
Paper: ‘Decoy’ and ‘non-decoy’ functions of DcR3 promote malignant potential in human malignant fibrous histiocytoma cells. MITSUNORI TODA, et al. Int J Oncol. 2013 Sep;43(3):703-712. PMC3787885, Figure 7
Pathway figure: The roles of DcR3 in MFH tumor progression
